Identification of Target Genes Involved in Wound Healing Angiogenesis of Endothelial Cells with the Treatment of a Chinese 2-Herb Formula
Identification of Target Genes Involved in Wound Healing Angiogenesis of Endothelial Cells with the Treatment of a Chinese 2-Herb Formula. Jacqueline Chor Wing Tam, et al. PLoS One. 2015;10(10):e0139342. PMC4591983, Fig 5

The molecular gene targets, respective signaling pathways and molecule mediators associated with the biological responses was demonstrated in NF3-treated HUVEC at 6 h. Yellow molecules represented differentially expressed genes identified from microarray analysis. Blue box represented the suggested signaling pathway. Purple box represented the molecular mediators. Green box represented the biological responses. + indicated as positive regulation and–indicated negative regulation.

Text mining of the figure suggests these Homo sapiens genes: DNAJB7, MAP3K14, UBD, NPR3, EPCAM, HAND1, BIRC5, MMP8, INSL4, TNF, IL16
